# Ubiquitin E3 ligase (Fbxo15, Cul1, Skp1a)
Organism: Mus musculus
Source: CORUM 5.0

Subunits:
Cul1
Fbxo15
Skp1